Organism: Escherichia coli K-12

Function:
Involved in the efflux of purine ribonucleosides, such as guanosine, adenosine and especially inosine. Involved in the resistance to 6-mercaptopurine.

Transport:
Guanosine: Periplasmic Space <= Cytosol; Hydrogen Ion: Periplasmic Space => Cytosol; transporter in Inner Membrane

Enzyme or complex: purine ribonucleoside efflux transporter (nepI, UniProt P0ADL1)